SLC3A1
Type: protein
Organism: Homo sapiens
Identifier: Q07837
Protein name: Amino acid transporter heavy chain SLC3A1

Curated causal relations that act on it:
PAX8 (Paired box protein Pax-8) increases the expression of SLC3A1 by transcriptional regulation (indirect).
  Evidence (PMID 15673291; Homo sapiens, kidney): Expression of SLC3A1 mRNA was found to be tenfold higher in postnatal vs. fetal kidney; SLC3A1 expression is doubled by the proximal tubule transcription factor, PAX8. rBAT is expressed in the proximal convoluted and straight tubules in both fetal and adult kidney.